Organism: Schizosaccharomyces pombe
Source: Gene Ontology annotations (PomBase)

Activated targets (1):
- map3 (SPAC3F10.10c), pheromone M-factor receptor Map3: target of mating pheromone activity, experiment, during or as part of positive regulation of pheromone response MAPK cascade, PMID 8380233

Protein: mfm3
Regulator gene: SPBPJ4664.03, M-factor precursor Mfm3
